Quinolones
organism not stated, Comparative Toxicogenomics Database, MeSH D015363

Interactions in context:
- Quinolones analog binds to and results in increased activity of DRD1 protein (PMID 9171869)
- Quinolones analog binds to and results in increased activity of DRD2 protein (PMID 9171869)

Effects on cell and tissue processes:
- [Antacids results in decreased xenobiotic transport] which results in decreased uptake of Quinolones (PMID 16556082)
- [Iron Compounds results in decreased xenobiotic transport] which results in decreased uptake of Quinolones (PMID 16556082)
- [Zinc Compounds results in decreased xenobiotic transport] which results in decreased uptake of Quinolones (PMID 16556082)
